Reaction: H2O + cis-3-Bromoacrylic acid <-> 3-Oxopropanoate + Hydrobromic acid (SABIO-RK)

Coryneform bacterium: In C-halide compounds (EC 3.8.1).
  - cis-3-Bromoacrylic acid + H2O => 3-Oxopropanoate + Hydrobromic acid; recombinant; pH 9, 22 °C; Km(cis-3-Bromoacrylic acid) 2.8e-05 ± 4e-06 M, kcat/Km(cis-3-Bromoacrylic acid) 3.3e+05 M^-1 s^-1, concentration(cis-3-Bromoacrylic acid) 1e-06 to 0.0002 M, concentration(unknown compound) 5e-08 M, kcat 9.3 ± 0.4 s^-1